# 2',6'-Dihydroxy-4'-methoxyacetophenone
KEGG compound C10680
Also called: 4-O-Methylphloracetophenone

Properties
- Formula: C9H10O4
- Exact mass: 182.0579
- Mol weight: 182.17

Cross-references
- CAS: 7507-89-3
- PubChem: 12863
- KNApSAcK: C00002694
- NIKKAJI: J122.209K
